# Tmod3 (tropomodulin 3)

Organism: Mus musculus
Source: PhosphoSitePlus regulatory sites

Modified sites with a known effect (1):
- S71 phosphorylation: FDRERLLsYLEKQAL | domain Tropomodulin | function: molecular association, regulation | process: exocytosis, induced | protein binding: ACTB (disrupted) | note: glucose uptake, insulin-stimulated GLUT4 exocytosis | PMID 25575350

Protein type: Cytoskeletal; Motility/polarity/chemotaxis
UniProt: Q9JHJ0
